Carbimazole
Rattus norvegicus, Comparative Toxicogenomics Database, MeSH D002231

Carbimazole results in decreased expression of mRNA:
- Ar, Nfe2l2, Srd5a1 (PMID 38342389)

Carbimazole results in decreased activity of protein:
- Cat, Gsr (PMID 38342389)

Carbimazole results in increased expression of mRNA:
- Casp3 (PMID 38342389)

Interactions in context:
- Thioctic Acid inhibits the reaction [Carbimazole results in decreased expression of AR mRNA] (PMID 38342389)
- Thioctic Acid inhibits the reaction [Carbimazole results in increased expression of CASP3 mRNA] (PMID 38342389)
- Thioctic Acid inhibits the reaction [Carbimazole results in decreased activity of CAT protein] (PMID 38342389)
- Thioctic Acid inhibits the reaction [Carbimazole results in decreased activity of GSR protein] (PMID 38342389)
- Thioctic Acid inhibits the reaction [Carbimazole results in decreased expression of NFE2L2 mRNA] (PMID 38342389)
- Thioctic Acid inhibits the reaction [Carbimazole results in decreased expression of SRD5A1 mRNA] (PMID 38342389)

Effects on cell and tissue processes:
- Carbimazole results in increased DNA catabolic process, endonucleolytic, in Epididymis, Spermatozoa (PMID 38342389)
- Thioctic Acid inhibits the reaction [Carbimazole results in increased DNA catabolic process, endonucleolytic], in Epididymis, Spermatozoa (PMID 38342389)
- Carbimazole affects glutathione metabolic process, in Epididymis (PMID 38342389)
- [Carbimazole affects glutathione metabolic process] which results in decreased abundance of Glutathione, in Epididymis (PMID 38342389)
- Thioctic Acid inhibits the reaction [[Carbimazole affects glutathione metabolic process] which results in decreased abundance of Glutathione], in Epididymis (PMID 38342389)
- Carbimazole results in decreased glutathione peroxidase activity, in Epididymis (PMID 38342389)
- Thioctic Acid inhibits the reaction [Carbimazole results in decreased glutathione peroxidase activity], in Epididymis (PMID 38342389)
- Carbimazole affects hydrogen peroxide metabolic process, in Epididymis (PMID 38342389)
- [Carbimazole affects hydrogen peroxide metabolic process] which results in increased abundance of Hydrogen Peroxide, in Epididymis (PMID 38342389)
- Thioctic Acid inhibits the reaction [[Carbimazole affects hydrogen peroxide metabolic process] which results in increased abundance of Hydrogen Peroxide], in Epididymis (PMID 38342389)
- Carbimazole results in increased lipid oxidation, in Epididymis (PMID 38342389)
- [Carbimazole results in increased lipid oxidation] which results in increased abundance of Malondialdehyde, in Epididymis (PMID 38342389)
- Thioctic Acid inhibits the reaction [[Carbimazole results in increased lipid oxidation] which results in increased abundance of Malondialdehyde], in Epididymis (PMID 38342389)
- Carbimazole affects N-acetylneuraminate metabolic process, in Epididymis (PMID 38342389)
- [Carbimazole affects N-acetylneuraminate metabolic process] which results in decreased abundance of N-Acetylneuraminic Acid, in Epididymis (PMID 38342389)
- Thioctic Acid inhibits the reaction [[Carbimazole affects N-acetylneuraminate metabolic process] which results in decreased abundance of N-Acetylneuraminic Acid], in Epididymis (PMID 38342389)
- Carbimazole results in decreased sperm motility, in Epididymis, Spermatozoa (PMID 38342389)
- Thioctic Acid inhibits the reaction [Carbimazole results in decreased sperm motility], in Epididymis, Spermatozoa (PMID 38342389)
- Carbimazole results in increased superoxide anion generation, in Epididymis (PMID 38342389)
- Thioctic Acid inhibits the reaction [Carbimazole results in increased superoxide anion generation], in Epididymis (PMID 38342389)
- Carbimazole results in decreased superoxide dismutase activity, in Epididymis (PMID 38342389)
- Thioctic Acid inhibits the reaction [Carbimazole results in decreased superoxide dismutase activity], in Epididymis (PMID 38342389)
